Ortholog: quinoprotein glucose dehydrogenase
KEGG ortholog K00117
Symbol: gcd
EC: 1.1.5.2

Reactions catalysed:
- D-Glucose + Ubiquinone <=> D-Glucono-1,5-lactone + Ubiquinol (R06620)

Pathways:
- Pentose phosphate pathway (map00030)
- Metabolic pathways (map01100)
- Biosynthesis of secondary metabolites (map01110)

Functional classification:
- Enzymes > 1. Oxidoreductases > 1.1  Acting on the CH-OH group of donors > 1.1.5  With a quinone or similar compound as acceptor > 1.1.5.2  glucose 1-dehydrogenase (PQQ, quinone)

Genes in model organisms:
- Escherichia coli K-12 MG1655: gcd
- Pseudomonas aeruginosa PAO1: gcd

Cross-references:
- COG: COG4993
- GO: 0008876

References:
- Yamada M et al. Topological analysis of quinoprotein glucose dehydrogenase in Escherichia coli and its ubiquinone-binding site. J Biol Chem 268:12812-7 (1993) PMID:8509415
- Cozier GE and Anthony C. Structure of the quinoprotein glucose dehydrogenase of Escherichia coli modelled on that of methanol dehydrogenase from Methylobacterium extorquens. Biochem J 312 ( Pt 3):679-85 (1995) PMID:8554505
